Hoxa13 (MGI:MGI:96173)
Organism: Mus musculus
Type: Gene Ontology causal activity model

Annotated activities:
- Hoxa13 has DNA binding; input Epha4 [direct assay: PMID 19168674]
- Hoxa13 has DNA-binding transcription activator activity, RNA polymerase II-specific [direct assay: PMID 27706137]
- Hoxa13 has DNA-binding transcription factor activity [direct assay: PMID 16314414]
- Hoxa13 has cis-regulatory region sequence-specific DNA binding [direct assay: PMID 27706137]
- Hoxa13 acts causally upstream of or within ventricular septum development [mutant phenotype: PMID 18483557]
- Hoxa13 acts causally upstream of or within anatomical structure morphogenesis [mutant phenotype: PMID 12783783]
- Hoxa13 acts causally upstream of or within branching involved in prostate gland morphogenesis [mutant phenotype: PMID 10210434]
- Hoxa13 acts causally upstream of or within endothelial cell morphogenesis (results in morphogenesis of endothelial cell) [mutant phenotype: PMID 18483557]
- Hoxa13 acts causally upstream of or within positive regulation of mesenchymal cell apoptotic process [mutant phenotype: PMID 12783783]
- Hoxa13 acts causally upstream of or within inner ear development (results in development of inner ear) [mutant phenotype: PMID 18483557]
- Hoxa13 acts causally upstream of or within positive regulation of transcription by RNA polymerase II (input Epha7) [direct assay: PMID 16314414]
- Hoxa13 acts causally upstream of or within positive regulation of mitotic nuclear division [mutant phenotype: PMID 12783783]
- Hoxa13 acts causally upstream of or within artery morphogenesis [mutant phenotype: PMID 18483557]
- Hoxa13 acts causally upstream of or within male genitalia development (results in development of genital tubercle) [mutant phenotype: PMID 12783783]
- Hoxa13 acts causally upstream of or within regulation of BMP signaling pathway [mutant phenotype: PMID 12783783]
- Hoxa13 acts causally upstream of or within vasculogenesis [mutant phenotype: PMID 18483557]
- Hoxa13 acts causally upstream of or within animal organ morphogenesis [mutant phenotype: PMID 10210434]
- Hoxa13 acts causally upstream of or within endothelial cell fate specification [mutant phenotype: PMID 18483557]
- Hoxa13 acts causally upstream of or within tissue homeostasis [mutant phenotype: PMID 18483557]
- Hoxa13 acts causally upstream of or within positive regulation of transcription by RNA polymerase II [mutant phenotype: PMID 18483557]
- Hoxa13 acts causally upstream of or within embryonic forelimb morphogenesis [mutant phenotype: PMID 15733672]
- Hoxa13 has protein binding; input Meis1 [physical interaction: PMID 15617687]
- Hoxa13 has transcription cis-regulatory region binding [direct assay: PMID 18483557]
Other statements:
- Hoxa13 (located in nucleus (part of mesenchymal stem cell; part of cervix uteri)) [direct assay: PMID 15617687]
- Hoxa13 (located in nucleus (part of vagina; part of mesenchymal stem cell)) [direct assay: PMID 15617687]
- Hoxa13 (located in nucleus) [direct assay: PMID 15733672]